Automatic matches of the figure's words to Homo sapiens gene names (unchecked): AHR, RBX1, HSF1

Caption: AHR relieves acute pancreatitis via the RBX1/HSF1 pathway
Paper: Activation of the aryl hydrocarbon receptor relieves acute pancreatitis via the RBX1/HSF1 pathway. Yu Fang, et al. J Inflamm (Lond). 2025;22(NA). PMC12750792, F7
Pathway figure: Activation of the aryl hydrocarbon receptor relieves acute pancreatitis via the RBX1/HSF1 pathway
